Organism: Roseburia intestinalis L1-82
Source: RegPrecise 3
Regulator type: Transcription factor
Regulation mode: repressor
Size: 7 genes in 2 operons
Method: comparative genomics reconstruction; positions are relative to the first gene's start codon

Regulated operons:
- bioY-PF06935. Site: TTGTAAAC-(16)-GTTGACAA at -66 (score 8.9). Genes: bioY (ROSINTL182_00207): Substrate-specific component BioY of biotin ECF transporter; PF06935 (ROSINTL182_00208): Protein of unknown function DUF1284.
- bioY-bioY-bioB-bioD-bioA. Sites: ATGTTAAC-(16)-GTTGACAT at -86 (score 8.4); TTGTTAAC-(16)-GTTAACAA at -33 (score 8.9). Genes: bioY (ROSINTL182_04738): Substrate-specific component BioY of biotin ECF transporter; bioY (ROSINTL182_04737): Substrate-specific component BioY of biotin ECF transporter; bioB (ROSINTL182_04736): Biotin synthase (EC 2.8.1.6); bioD (ROSINTL182_04735): Dethiobiotin synthetase (EC 6.3.3.3); bioA (ROSINTL182_04734): Adenosylmethionine-8-amino-7-oxononanoate aminotransferase (EC 2.6.1.62).

Regulon: BirA regulon
Biological process: Biotin biosynthesis
Effector: Biotin
Regulator family: BirA
Regulator locus tag: ROSINTL182_01225
Regulog: BirA - Clostridia-3
